MNXR175197: xenobiotic-transporting ATPase

Reaction: H(+) [side 1] + ADP [side 1] + validamycin A [side 2] + phosphate [side 1] = ATP [side 1] + validamycin A [side 1] + H2O [side 1]
Mass and charge balanced. Transport between compartments.
Compounds:
- H(+) (MNXM1; mnx:PROTON), H, charge 1, SMILES [H+]
- ADP (MNXM40333; chebi:456216), C10H12N5O10P2, charge -3, SMILES NC1=NC=NC2=C1N=CN2[C@@H]1O[C@H](COP(=O)([O-])OP(=O)([O-])[O-])[C@@H](O)[C@H]1O
- validamycin A (MNXM732705; chebi:90869), C20H36NO13, charge 1, SMILES OCC1=C[C@H]([NH2+][C@H]2C[C@H](CO)[C@@H](O[C@@H]3O[C@H](CO)[C@@H](O)[C@H](O)[C@H]3O)[C@H](O)[C@H]2O)[C@H](O)[C@@H](O)[C@@H]1O
- phosphate (MNXM9; chebi:43474), HO4P, charge -2, SMILES [H]OP(=O)([O-])[O-]
- ATP (MNXM3; chebi:30616), C10H12N5O13P3, charge -4, SMILES NC1=NC=NC2=C1N=CN2[C@@H]1O[C@H](COP(=O)([O-])OP(=O)([O-])OP(=O)([O-])[O-])[C@@H](O)[C@H]1O
- H2O (WATER; mnx:WATER), H2O, charge 0, SMILES [H]O[H]
EC numbers: 3.6.3.44 (Transferred entry: 7.6.2.2)

The same reaction in each source database:
- ModelSEED rxn18895 (xenobiotic-transporting ATPase; 3.6.3.44-RXN.ce.metaexp.VALIDAMYCIN-A_VALIDAMYCIN-A; ATP phosphohydrolase (steroid-exporting); ATP phosphohydrolase (xenobiotic-exporting); MDR protein; P-glycoprotein; PDR protein; multidrug-resistance protein; pleiotropic-drug-resistance protein; steroid-transporting ATPase): H2O [inside] + ATP [inside] + Valimon [inside] = ADP [inside] + Phosphate [inside] + H+ [inside] + Valimon [outside]
